Effects of graded levels of calorie restriction: XI. Evaluation of the main hypotheses underpinning the life extension effects of CR using the hepatic transcriptome
The effects of graded levels of calorie restriction: XI. Evaluation of the main hypotheses underpinning the life extension effects of CR using the hepatic transcriptome. Davina Derous, et al. Aging (Albany NY). 2017 Jul;9(7):1770-1804. PMC5559174, F2

The normalized counts for each gene were correlated with the increase in calorie restriction (CR) level by Pearson correlation method. The pathway is colored based on a cut-off of an absolute correlation coefficient higher than 0.3. Red indicates a positive correlation with increasing CR level while green indicates a negative correlation. Circulating levels of insulin were significantly reduced in these CR mice [] and this is indicated by a purple color.

Text mining of the figure suggests these Homo sapiens genes: INSR, RS1, PDK1, TSC1, TSC2, RICTOR, PC, RHEB, MTOR, EIF4B, EIF4E, RHO, ELF3, RPS6
Text mining of the figure suggests these Mus musculus genes: pma, Insr, Rs1, ras, Pdk1, Tsc1, Tsc2, Rictor, pc, Rheb, Mtor, Eif4b, Eif4e, Rho, Elf3, Rps6
